A drug

Properties:
Formula: C18H25N3O2. H2O
Exact mass: 333.2052
Mol weight: 333.42

Efficacy:
Antidiabetic, Dipeptidyl peptidase-4 (DPP-4) inhibitor

Targets:
DPP4 (CD26)

Pathways of the targets:
Protein digestion and absorption (hsa04974)

Metabolism:
Enzyme: CYP3A4, CYP3A5

Interactions:
Drug interaction

Class:
Antidiabetic agent
DG02044  Hypoglycemic agent
DG01601  DPP-4 inhibitor
Metabolizing enzyme substrate
DG01633  CYP3A/CYP3A4 substrate
DG02913  CYP3A4 substrate
DG02925  CYP3A5 substrate

Name of this drug: Saxagliptin hydrate (JAN)
KEGG drug D09753
Also called: Onglyza (TN)

Products:
(DG00119): D09753<JP> D10262<US>

Classification:
Anatomical Therapeutic Chemical (ATC) classification > A ALIMENTARY TRACT AND METABOLISM > A10 DRUGS USED IN DIABETES > A10B BLOOD GLUCOSE LOWERING DRUGS, EXCL. INSULINS > A10BH Dipeptidyl peptidase 4 (DPP-4) inhibitors > A10BH03 Saxagliptin
USP drug classification > Blood Glucose Regulators > Antidiabetic Agents > Dipeptidyl Peptidase-4 (DPP-4) Inhibitor > Saxagliptin
Therapeutic category of drugs in Japan > 3  Agents affecting metabolism > 39  Other agents affecting metabolism > 396  Antidiabetic agents > 3969  Others
Drug groups > Antidiabetic agent > DG02044  Hypoglycemic agent > DG01601  DPP-4 inhibitor > DG00119  Saxagliptin
Drug groups > Metabolizing enzyme substrate > DG01633  CYP3A/CYP3A4 substrate > DG02913  CYP3A4 substrate > DG00119  Saxagliptin
Drug groups > Metabolizing enzyme substrate > DG02925  CYP3A5 substrate > DG00119  Saxagliptin
Drug classes > Antidiabetic agent > DG01601  DPP-4 inhibitor
Drug classes > Antidiabetic agent > DG02044  Hypoglycemic agent
Target-based classification of drugs > Enzymes > Hydrolases (EC3) > Peptidyl-peptidases > DPP4 (CD26)
New drug approvals in Japan [br08318.html] > Drugs with new active ingredients
Drug metabolizing enzymes and transporters [br08309.html] > Drug metabolizing enzymes

Comment:
Treatment of type II diabetes mellitus and metabolic syndrome
Therapeutic category: 3969
ATC code: A10BH03
Chemical structure group: DG00119
Product (DG00119): D09753<JP/US> D10262<US>
Product (mixture): D10826<US>

Cross-references:
CAS: 945667-22-1
PubChem: 124490493
ChEBI: 71271
LigandBox: D09753
